Organisms with evidence: Helicobacter pylori 26695, Escherichia coli str. K-12 substr. MG1655, Streptococcus pneumoniae, Enterococcus faecalis
Source: MetaCyc
The source copy stores no step order; order and directions below are inferred from shared metabolites.

Reaction steps:
1. a decanoyl-[acp] + oxygen => a (2E)-dec-2-enoyl-[acp] + hydrogen peroxide (EC 1.3.3.6)
   enzyme: decanoate oxidase [Helicobacter pylori], encoded by fabX (O25465); cofactors: FMN
2. a (2E)-dec-2-enoyl-[acp] <=> a (3Z)-dec-3-enoyl-[acp] (EC 5.3.3.14)
   enzyme: trans-2-decenoyl-[acyl-carrier protein] isomerase [Helicobacter pylori], encoded by fabX (O25465); cofactors: FMN
   enzyme: trans-2-decenoyl-ACP isomerase [Escherichia coli], encoded by fabA (b0954); located in cytosol
   enzyme: trans-2-decenoyl-[acyl-carrier-protein] isomerase [Streptococcus pneumoniae], encoded by fabM (spr0375)
   enzyme: (2E)-dec-2-enoyl-[acp] isomerase [Enterococcus faecalis], encoded by fabN (EF_0284)
3. a (3Z)-dec-3-enoyl-[acp] + a malonyl-[acp] + H+ => a (5Z)-3-oxododec-5-enoyl-[acp] + a soluble [acyl-carrier protein] + CO2 (EC 2.3.1.179, 2.3.1.41)
   enzyme: (5Z)-3-oxo-dodec-5-enoyl-[acp] synthase [Enterococcus faecalis], encoded by fabO (Q820V4)
   enzyme: (5Z)-3-oxo-dodec-5-enoyl-[acp] synthase [Helicobacter pylori], encoded by fabF (O25284)
   enzyme: β-keto-cis-Δ5-dodecenoyl-[acp] synthase [Escherichia coli], encoded by fabB (b2323); located in cytosol
4. a (5Z)-3-oxododec-5-enoyl-[acp] + NADPH + H+ => a (3R,5Z)-3-hydroxydodec-5-enoyl-[acp] + NADP+ (EC 1.1.1.100)
   enzyme: 3-oxo-cis-Δ5-dodecenoyl-[acp] reductase [Escherichia coli], encoded by fabG (b1093); located in cytosol
5. a (3R,5Z)-3-hydroxydodec-5-enoyl-[acp] => H2O + a (2E,5Z)-dodeca-3,5-dienoyl-[acp] (EC 4.2.1.59)
   enzyme: 3-hydroxy cis Δ5-dodecenoyl-[acp] dehydratase [Escherichia coli], encoded by fabZ (b0180); located in cytosol
6. a (2E,5Z)-dodeca-3,5-dienoyl-[acp] + NADH + H+ => NAD+ + a (5Z)-dodec-5-enoyl-[acp] (EC 1.3.1.9)
   enzyme: cis-Δ5-dodecenoyl-[acp]:NAD+ oxidoreductase [Escherichia coli], encoded by fabI (b1288); located in cytosol

Genes (10): fabX, fabA, fabM, fabN, fabO, fabF, fabB, fabG, fabZ, fabI

Pathway name: (5Z)-dodecenoate biosynthesis II

Identifier: PWY-7858
Synonyms: (5Z)-dodec-5-enoate biosynthesis II; cis-dodecenoate biosynthesis II
Pathway class: (5Z)-dodecenoate Biosynthesis
Expected taxonomic range: Bacteria
Key reactions: decanoate oxidase; (2E)-dec-2-enoyl-[acp] isomerase
